# SOX6
Organism: Homo sapiens
Identifier: P35712
Protein name: Transcription factor SOX-6

Regulation collected from pathway and interaction resources:
CDK5 (Cyclin-dependent kinase 5) inhibits SOX6 [SIGNOR; PMID 24662752]
CENPK (Centromere protein K) activates SOX6 [HPRD, Lit-BM-17, SIGNOR; PMID 10996314]
SOX10 (Transcription factor SOX-10) activates SOX6 [SPIKE; PMID 17084361]
SUMO1 (Small ubiquitin-related modifier 1) acts on SOX6 [HPRD, HPRD-phos; PMID 16442531]
SUMO2 (Small ubiquitin-related modifier 2) acts on SOX6 [HPRD, HPRD-phos; PMID 16442531]
SUMO3 (Small ubiquitin-related modifier 3) acts on SOX6 [HPRD, HPRD-phos; PMID 16442531]
TRIP12 (E3 ubiquitin-protein ligase TRIP12) inhibits SOX6 [Lit-BM-17, SIGNOR; PMID 23663701]
UBE2I (SUMO-conjugating enzyme UBC9) inhibits SOX6 [SIGNOR; PMID 16442531]
STAT3 (Signal transducer and activator of transcription 3) induces transcription of SOX6 [ExTRI, NTNU.Curated; PMID 21094641, 24066135]
AR (Androgen receptor) regulates transcription of SOX6 [HOCOMOCO, HTRIdb, ReMap, DoRothEA confidence C; PMID 20610535]
CEBPB (CCAAT/enhancer-binding protein beta) induces transcription of SOX6 [ExTRI, GEREDB, NTNU.Curated, ReMap, DoRothEA confidence D; PMID 17433257]
E2F4 (Transcription factor E2F4) regulates transcription of SOX6 [HTRIdb; PMID 17531812]
MKX (Homeobox protein Mohawk) induces transcription of SOX6 [ExTRI, GOA; PMID 22923612]
PRDM1 (PR domain zinc finger protein 1) represses transcription of SOX6 [ExTRI, NTNU.Curated; PMID 18535625]
SNAI2 (Zinc finger protein SNAI2) induces transcription of SOX6 [NTNU.Curated; PMID 21645238]
TFAP2A (Transcription factor AP-2-alpha) represses transcription of SOX6 [ExTRI, GEREDB, NTNU.Curated; PMID 14969394]
WWTR1 (WW domain-containing transcription regulator protein 1) represses transcription of SOX6 [Pavlidis2021; PMID 29511023]
YAP1 (Transcriptional coactivator YAP1) represses transcription of SOX6 [Pavlidis2021; PMID 29511023]
Transcription factors without a cited paper, each regulates transcription of SOX6: SOX10 [ReMap, TFe, DoRothEA confidence A]
hsa-miR-499;hsa-miR-499-5p targets the mRNA of SOX6 [miRTarBase; PMID 20081117, 31938895]
hsa-miR-499b-5p targets the mRNA of SOX6 [miRTarBase; PMID 20081117, 31938895]
hsa-miR-1-3p targets the mRNA of SOX6 [miRTarBase; PMID 20081117]
hsa-miR-1269a targets the mRNA of SOX6 [miRTarBase; PMID 26692953]
hsa-miR-155-5p targets the mRNA of SOX6 [miRTarBase; PMID 21989846]
hsa-miR-16 targets the mRNA of SOX6 [miRTarBase; PMID 24852767]
hsa-miR-17-3p;hsa-miR-17* targets the mRNA of SOX6 [miRTarBase; PMID 32946669]
hsa-miR-208a-3p targets the mRNA of SOX6 [miRTarBase; PMID 25023649]
hsa-miR-21 targets the mRNA of SOX6 [miRTarBase; PMID 32757994]
hsa-miR-23a-3p targets the mRNA of SOX6 [miRTarBase; PMID 37372085]
hsa-miR-23b-3p targets the mRNA of SOX6 [miRTarBase; PMID 37372085]
hsa-miR-342-3p targets the mRNA of SOX6 [miRTarBase; PMID 31746345]
Sumoylation at Lys366 by SUMO2 [HPRD; PMID 16442531]; SUMO3 [HPRD; PMID 16442531]; SUMO1 [HPRD; PMID 16442531]
Sumoylation at Lys379 by SUMO2 [HPRD; PMID 16442531]; SUMO3 [HPRD; PMID 16442531]; SUMO1 [HPRD; PMID 16442531]
Sumoylation at Lys404 by SUMO2 [HPRD; PMID 16442531]; SUMO3 [HPRD; PMID 16442531]
Sumoylation at Lys417 by SUMO2 [HPRD; PMID 16442531]; SUMO3 [HPRD; PMID 16442531]
Binding partners, no direction known: CTBP2 [HPRD, Lit-BM-17, SPIKE; PMID 11504872, 16713569]

Intercellular roles and location: intracellular